Curated chemical-gene interactions, Comparative Toxicogenomics Database
Organism: Homo sapiens

The compound results in decreased activity of protein:
- AR (PMID 15316697)

Compound: Allylestrenol (MeSH D000500)
